Relations of Homo sapiens XNDC1N in Comparative Toxicogenomics Database, through Pathway Commons

XNDC1N is affected by niclosamide [PMID 36318118].